Reaction: S-adenosyl-L-homocysteine (MNXM1102167) + CPD-8581 (MNXM731321) = S-adenosyl-L-methionine (MNXM1363767) + a [calmodulin] L-lysine (MNXM96254)
Mass and charge balanced.
Compounds:
- S-adenosyl-L-homocysteine (MNXM1102167; chebi:57856), C14H20N6O5S, charge 0, SMILES NC1=NC=NC2=C1N=CN2[C@@H]1O[C@H](CSCC[C@H]([NH3+])C(=O)[O-])[C@@H](O)[C@H]1O
- CPD-8581 (MNXM731321; seedM:cpd25352), C7H16N2O*2, charge 2, SMILES [*][NH2+][C@@H](CCCC[NH2+]C)C([*])=O
- S-adenosyl-L-methionine (MNXM1363767; chebi:59789), C15H23N6O5S, charge 1, SMILES C[S+](CC[C@H]([NH3+])C(=O)[O-])C[C@H]1O[C@@H](N2C=NC3=C2N=CN=C3N)[C@H](O)[C@@H]1O
- a [calmodulin] L-lysine (MNXM96254; metacycM:CPD-8580), C6H13N2O*2, charge 1, SMILES [*]N[C@@H](CCCC[NH3+])C([*])=O

The same reaction in each source database:
- ModelSEED: S-Adenosyl-L-methionine + CPD-8580 = S-Adenosyl-homocysteine + H+ + CPD-8581

Names: S-adenosyl-L-methionine:calmodulin-L-lysine N6-methyltransferase; 2.1.1.60-RXN.c; S-adenosyl-L-methionine:calmodulin-L-lysine 6-N-methyltransferase; S-adenosylmethionine:calmodulin (lysine) N-methyltransferase; calmodulin-lysine N-methyltransferase
EC numbers: 2.1.1.60 (calmodulin-lysine N-methyltransferase)
Source identifiers: ModelSEED rxn17423
MetaNetX MNXR174014
